Binding of antagonist to thyroid hormone receptor leads to Antagonism, Thyroid Receptor
Key event relationship 3181, AOP-Wiki
Upstream event: Binding of antagonist to thyroid hormone receptor
Downstream event: Antagonism, Thyroid Receptor

Part of:
- Reduced oligodendrocyte differentiation during neurodevelopment leading to impaired learning and memory (AOP 525)